ASMTL (acetylserotonin O-methyltransferase-like)
Signalling relations curated in SPIKE. Organism: Homo sapiens.

- Interacts with: ASMTL (Y2H) [PMID 16189514]; ASMTL (Y2H) [PMID 16189514]; TDO2 (IP) [PMID 16189514]